Curated chemical-gene interactions, Comparative Toxicogenomics Database
Organism: Homo sapiens

Interactions in context:
- the compound inhibits the reaction [Hydrogen Peroxide results in decreased expression of ALPL mRNA] (PMID 25130202)
- the compound inhibits the reaction [Hydrogen Peroxide results in increased expression of BAX protein] (PMID 23639522)
- the compound inhibits the reaction [Hydrogen Peroxide results in decreased expression of BCL2 protein] (PMID 23639522)
- the compound inhibits the reaction [Hydrogen Peroxide results in decreased expression of BGLAP mRNA] (PMID 25130202)
- the compound inhibits the reaction [Hydrogen Peroxide results in increased activity of CASP3 protein] (PMID 23639522)
- the compound inhibits the reaction [Hydrogen Peroxide results in decreased activity of CAT protein] (PMID 23639522)
- the compound inhibits the reaction [Hydrogen Peroxide results in decreased expression of COL1A1 mRNA] (PMID 25130202)
- the compound inhibits the reaction [Hydrogen Peroxide results in decreased activity of GPX1 protein] (PMID 23639522)
- the compound inhibits the reaction [Hydrogen Peroxide results in increased expression of IL6 protein] (PMID 25130202)
- the compound inhibits the reaction [Hydrogen Peroxide results in increased phosphorylation of MAPK1 protein] (PMID 23639522)
- the compound inhibits the reaction [Hydrogen Peroxide results in increased phosphorylation of MAPK3 protein] (PMID 23639522)
- the compound inhibits the reaction [Hydrogen Peroxide results in increased phosphorylation of MAPK8 protein] (PMID 23639522)
- the compound inhibits the reaction [Hydrogen Peroxide results in decreased activity of NOS3 protein] (PMID 23639522)
- the compound inhibits the reaction [Hydrogen Peroxide results in increased expression of PPARG mRNA] (PMID 25130202)
- the compound inhibits the reaction [Hydrogen Peroxide results in increased expression of TNFSF11 protein] (PMID 25130202)
- the compound inhibits the reaction [Hydrogen Peroxide results in increased expression of TP53 protein] (PMID 23639522)

Effects on cell and tissue processes:
- the compound inhibits the reaction [Hydrogen Peroxide results in decreased cell population proliferation], in Bone Marrow, Stromal Cells, Cells, Cultured (PMID 25130202)
- the compound inhibits the reaction [Hydrogen Peroxide results in increased lipid biosynthetic process], in Bone Marrow, Stromal Cells, Cells, Cultured (PMID 25130202)
- the compound inhibits the reaction [Hydrogen Peroxide results in increased reactive oxygen species metabolic process], in Bone Marrow, Stromal Cells, Cells, Cultured (PMID 25130202)

Compound: myricitrin (MeSH C008577)
